tropine acyltransferase
EC 2.3.1.185
Class: Transferases > Acyltransferases > Transferring groups other than aminoacyl groups
Systematic name: acyl-CoA:tropine O-acyltransferase
Also called: tropine:acyl-CoA transferase; acetyl-CoA:tropan-3-ol acyltransferase; tropine acetyltransferase; tropine tigloyltransferase; TAT

Reaction:
- an acyl-CoA + tropine = CoA + an O-acyltropine

Reactions in KEGG:
- Acetyl-CoA + Tropine <=> CoA + Acetyltropine (R06735)
- Acyl-CoA + Tropine <=> CoA + O-Acyltropine (R08712)

Substrates:
- acyl-CoA; tropine

Products:
- CoA; O-acyltropine

Pathways:
- Tropane, piperidine and pyridine alkaloid biosynthesis (map00960)

Comment:
- This enzyme exhibits absolute specificity for the 3alpha configuration found in tropine (tropan-3alpha-ol). Pseudotropine (tropan-3beta-ol) is not a substrate [3]. (E)-2-methylcrotonoyl-CoA (tigloyl-CoA) and acetyl-CoA are the best substrates.

History:
- EC 2.3.1.185 created 2008

References:
- Robins RJ et al. The formation of 3 alpha- and 3 beta-acetoxytropanes by Datura stramonium transformed root cultures involves two acetyl-CoA-dependent acyltransferases. FEBS Lett 292:293-7 (1991) PMID:1959620
- Robins RJ et al. Esterification reactions in the biosynthesis of tropane alkaloids in transformed root cultures. Plant Cell, Tissue Organ Cult 38:241-247 (1994)
- Boswell HD et al. Specificities of the enzymes of N-alkyltropane biosynthesis in Brugmansia and Datura. Phytochemistry 52:871-8 (1999) PMID:10626376
